Relations of Homo sapiens CCK in Comparative Toxicogenomics Database, through Pathway Commons
Pathway Commons computed the links between genes from records about chemicals. Many just mean that two genes share a chemical or a treatment in the cited papers.

CCK changes the state of PNLIP [PMID 11408251].
CCK has its expression controlled by NOG [PMID 27188386].
CCK has its state changed by ABCC2 [PMID 16046661, 25106415]; AGT [PMID 16003179]; FASN [PMID 26670611]; FLG [PMID 24061166]; HCAR2 [PMID 20363624]; INS [PMID 20699433]; LPL [PMID 11786490]; PEBP1 [PMID 26670611]; PLTP; PPARG [PMID 26670611]; SLCO1B1 [PMID 16046661, 19560444, 21430235, 22394605, 23121773, 25106415]; SLCO1B3 [PMID 16046661, 21430235, 22394605, 23121773, 25106415]; SLCO2B1 [PMID 16046661, 21430235, 23121773, 25106415]; UCP1 [PMID 26670611].
CCK is affected by 17beta-estradiol [PMID 25321415]; 5-aza-2'-deoxycytidine [PMID 19151715]; CGP 52608 [PMID 28238834]; Copper [PMID 24690739]; N-Nitrosopyrrolidine [PMID 32234424]; S-(1,2-dichlorovinyl)-L-cysteine [PMID 35811015]; Sodium oleate [PMID 17138722, 18303078]; aflatoxin B1 [PMID 22100608, 27153756, 32234424]; aldehyde [PMID 25014914]; arsenite(3-) [PMID 23974009]; benzo[a]pyrene [PMID 23735875, 27901495, 32234424]; beta-naphthoflavone [PMID 32858204]; bis(2-chloroethyl) sulfide [PMID 25102026]; bromosulfophthalein [PMID 25106415]; butanal [PMID 26079696]; cadmium atom [PMID 35301059]; copper(II) sulfate [PMID 19549813]; cylindrospermopsin [PMID 24921660]; dinophysistoxin 1 [PMID 28939011]; disulfiram [PMID 24690739]; dorsomorphin [PMID 27188386]; endocannabinoid [PMID 30102254]; hydrogen peroxide [PMID 20044591]; methotrexate [PMID 21678067]; methylmercury chloride [PMID 34089799].
CCK is affected by octreotide [PMID 1631261, 2883060, 8314514, 11148435, 11552916]; orlistat [PMID 18303078, 18647814]; paracetamol [PMID 22230336]; pentanal [PMID 26079696]; poly(ethylene glycol) [PMID 24888373]; propanal [PMID 26079696]; rotenone [PMID 29955902]; silicon dioxide [PMID 25895662]; trichostatin A [PMID 24935251]; valproic acid [PMID 25979313, 26272509, 27188386, 29154799]; vorinostat [PMID 27188386].
CCK is in a complex with CCKBR; RORA.